AMP biosynthesis via salvage pathway in Burkholderia mallei (strain SAVP1)

Class: Purine metabolism

Sub-pathway: AMP from ADP
Step 1 of 1: Adenylate kinase, gene adk (BMASAVP1_A0572), UniProt A1V117, EC 2.7.4.3
  AMP + ATP = 2 ADP [RHEA:12973]
  Location: Cytoplasm
  Function: Catalyzes the reversible transfer of the terminal phosphate group between ATP and AMP. Plays an important role in cellular energy homeostasis and in adenine nucleotide metabolism.
  Evidence for the pathway: by sequence model

Sub-pathway: AMP from adenine
Step 1 of 1: Adenine phosphoribosyltransferase, gene apt (BMASAVP1_A0069), UniProt A1UZL8, EC 2.4.2.7
  AMP + diphosphate = 5-phospho-alpha-D-ribose 1-diphosphate + adenine [RHEA:16609]
  Location: Cytoplasm
  Evidence for the pathway: by sequence model
